Equation: 2,5-diamino-6-(1-D-ribitylamino)pyrimidin-4(3H)-one 5'-phosphate + NADP(+) = 2,5-diamino-6-(1-D-ribosylamino)pyrimidin-4(3H)-one 5'-phosphate + NADPH + H(+)
Left side:
- 2,5-diamino-6-(1-D-ribitylamino)pyrimidin-4(3H)-one 5'-phosphate [2,5-diamino-6-(1-D-ribitylamino)pyrimidin-4(3H)-one 5'-phosphate(2−)]: CHEBI:58890; formula C9H16N5O8P, charge -2; SMILES Nc1nc(NC[C@H](O)[C@H](O)[C@H](O)COP(=O)([O-])[O-])c(N)c(=O)[nH]1
- NADP(+) [NADP(3−)]: CHEBI:58349; formula C21H25N7O17P3, charge -3; SMILES NC(=O)c1ccc[n+]([C@@H]2O[C@H](COP(=O)([O-])OP(=O)([O-])OC[C@H]3O[C@@H](n4cnc5c(N)ncnc54)[C@H](OP(=O)([O-])[O-])[C@@H]3O)[C@@H](O)[C@H]2O)c1
Right side:
- 2,5-diamino-6-(1-D-ribosylamino)pyrimidin-4(3H)-one 5'-phosphate [2,5-diamino-6-(1-D-ribosylamino)pyrimidin-4(3H)-one 5'-phosphate(2−)]: CHEBI:59545; formula C9H14N5O8P, charge -2; SMILES Nc1nc(N[C@@H]2O[C@H](COP(=O)([O-])[O-])[C@@H](O)[C@H]2O)c(N)c(=O)[nH]1
- NADPH [NADPH(4−)]: CHEBI:57783; formula C21H26N7O17P3, charge -4; SMILES NC(=O)C1=CN([C@@H]2O[C@H](COP(=O)([O-])OP(=O)([O-])OC[C@H]3O[C@@H](n4cnc5c(N)ncnc54)[C@H](OP(=O)([O-])[O-])[C@@H]3O)[C@@H](O)[C@H]2O)C=CC1
- H(+) [hydron]: CHEBI:15378; formula H, charge 1; SMILES [H+]
Reaction SMILES (left to right): NC1=NC(NC[C@H](O)[C@H](O)[C@H](O)COP(=O)([O-])[O-])=C(N)C(=O)N1.NC(=O)C1=CC=C[N+]([C@@H]2O[C@H](COP(=O)([O-])OP(=O)([O-])OC[C@H]3O[C@@H](N4C=NC5=C4N=CN=C5N)[C@H](OP(=O)([O-])[O-])[C@@H]3O)[C@@H](O)[C@H]2O)=C1>>NC1=NC(N[C@@H]2O[C@H](COP(=O)([O-])[O-])[C@@H](O)[C@H]2O)=C(N)C(=O)N1.NC(=O)C1=CN([C@@H]2O[C@H](COP(=O)([O-])OP(=O)([O-])OC[C@H]3O[C@@H](N4C=NC5=C4N=CN=C5N)[C@H](OP(=O)([O-])[O-])[C@@H]3O)[C@@H](O)[C@H]2O)C=CC1.[H+]
Status: approved, chemically balanced.

Enzymes curated in Swiss-Prot (12 proteins, 12 organisms):
- Aquifex aeolicus (strain VF5): ribD2 (O66747; experimental; PMID:18671734)
- Candida glabrata (strain ATCC 2001 / BCRC 20586 / JCM 3761 / NBRC 0622 / NRRL Y-65 / CBS 138) (Yeast) (Nakaseomyces glabratus): RIB7 (Q6FU96; experimental; PMID:18671734)
- Methanocaldococcus jannaschii (strain ATCC 43067 / DSM 2661 / JAL-1 / JCM 10045 / NBRC 100440) (Methanococcus jannaschii): arfC (Q58085; experimental; PMID:11889103, PMID:16730025, PMID:18671734)
- Archaeoglobus fulgidus (strain ATCC 49558 / DSM 4304 / JCM 9628 / NBRC 100126 / VC-16): AF_2007 (O28272)
- Debaryomyces hansenii (strain ATCC 36239 / CBS 767 / BCRC 21394 / JCM 1990 / NBRC 0083 / IGC 2968) (Yeast) (Torulaspora hansenii): RIB7 (Q6BII9)
- Eremothecium gossypii (strain ATCC 10895 / CBS 109.51 / FGSC 9923 / NRRL Y-1056) (Yeast) (Ashbya gossypii): RIB7 (Q757H6)
- Kluyveromyces lactis (strain ATCC 8585 / CBS 2359 / DSM 70799 / NBRC 1267 / NRRL Y-1140 / WM37) (Yeast) (Candida sphaerica): RIB7 (Q6CJ61)
- Kluyveromyces marxianus (Yeast) (Candida kefyr): RIB7 (Q9P4B8)
- Methanothermobacter thermautotrophicus (strain ATCC 29096 / DSM 1053 / JCM 10044 / NBRC 100330 / Delta H) (Methanobacterium thermoautotrophicum): MTH_235 (O26337)
- Saccharolobus solfataricus (strain ATCC 35092 / DSM 1617 / JCM 11322 / P2) (Sulfolobus solfataricus): SSO2097 (P95872)
- Saccharomyces cerevisiae (strain ATCC 204508 / S288c) (Baker's yeast): RIB7 (P33312)
- Schizosaccharomyces pombe (strain 972 / ATCC 24843) (Fission yeast): SPBC21C3.10c (Q9P7L3)

Literature: PMID:11889103, PMID:18671734, PMID:16730025

Enzyme classification: EC 1.1.1.302, 2,5-diamino-6-(ribosylamino)-4(3H)-pyrimidinone 5'-phosphate reductase
Cross-references: MetaCyc RXN-10057; KEGG R09376
Rhea entry RHEA:27278.
